MNXR168443: reaction in the MetaNetX namespace

Reaction: (2E,6E,10E)-geranylgeraniol (MNXM1101171) + H(+) (MNXM1) + O2 (MNXM735438) + NADPH (MNXM738702) = 16-hydroxy-(2E,6E,10E)-geranylgeraniol (MNXM146870) + NADP(+) (MNXM5) + H2O (WATER)
Mass and charge balanced.
Compounds:
- (2E,6E,10E)-geranylgeraniol (MNXM1101171; chebi:46762), C20H34O, charge 0, SMILES CC(C)=CCC/C(C)=C/CC/C(C)=C/CC/C(C)=C/CO
- H(+) (MNXM1; mnx:PROTON), H, charge 1, SMILES [H+]
- O2 (MNXM735438; chebi:15379), O2, charge 0, SMILES O=O
- NADPH (MNXM738702; chebi:57783), C21H26N7O17P3, charge -4, SMILES NC(=O)C1=CN([C@@H]2O[C@H](COP(=O)([O-])OP(=O)([O-])OC[C@H]3O[C@@H](N4C=NC5=C4N=CN=C5N)[C@H](OP(=O)([O-])[O-])[C@@H]3O)[C@@H](O)[C@H]2O)C=CC1
- 16-hydroxy-(2E,6E,10E)-geranylgeraniol (MNXM146870; chebi:83953), C20H34O2, charge 0, SMILES C/C(=C\CC/C(C)=C/CC/C(C)=C/CC/C(C)=C/CO)CO
- NADP(+) (MNXM5; chebi:58349), C21H25N7O17P3, charge -3, SMILES NC(=O)C1=CC=C[N+]([C@@H]2O[C@H](COP(=O)([O-])OP(=O)([O-])OC[C@H]3O[C@@H](N4C=NC5=C4N=CN=C5N)[C@H](OP(=O)([O-])[O-])[C@@H]3O)[C@@H](O)[C@H]2O)=C1
- H2O (WATER; mnx:WATER), H2O, charge 0, SMILES [H]O[H]

The same reaction in each source database:
- Rhea 43992: (2E,6E,10E)-geranylgeraniol + NADPH + O2 + H(+) = 16-hydroxy-(2E,6E,10E)-geranylgeraniol + NADP(+) + H2O
